2,2'-biphenol
Homo sapiens, Comparative Toxicogenomics Database, MeSH C038764

Interactions in context:
- 2,2'-biphenol inhibits the reaction [Metribolone results in increased activity of AR protein] (PMID 18324785)
